eicosapentaenoic acid biosynthetic gene cluster from Shewanella sp. BR-2 (MIBiG BGC0000861)

Organism: Shewanella sp. BR-2 (NCBI taxon 563072)
Biosynthetic class: other
Locus: EU719604.1
Annotation: completeness unknown, quality questionable.

Compounds
- eicosapentaenoic acid: C20H30O2, 302.2246 Da; SMILES CC/C=C\C/C=C\C/C=C\C/C=C\C/C=C\CCCC(=O)O; bioactivity: cell envelope; database ids pubchem:446284

Genes, in cluster order
- ACI12946.1: 4'-phosphopantetheinyl transferase. predicted role: biosynthetic, additional; domain order ACPS
- ACI12947.1: transcriptional regulator
- pfaA (ACI12948.1): PfaA. predicted role: biosynthetic; domain order PKS_KS(Hybrid-KS) - PKS_AT - PP-binding - PP-binding - PP-binding - PP-binding - PP-binding - PKS_KR
- pfaB (ACI12949.1): PfaB. predicted role: biosynthetic, additional; domain order PKS_AT
- pfaC (ACI12950.1): PfaC. predicted role: biosynthetic; domain order PKS_KS(Hybrid-KS) - PKS_KS(Trans-AT-KS)
- pfaD (ACI12951.1): PfaD. predicted role: biosynthetic, additional

References: PMID 19809243